DUMP biosynthesis in Arabidopsis thaliana (Mouse-ear cress)

Class: Pyrimidine metabolism

Sub-pathway: dUMP from dCTP (dUTP route)
Step 2 of 2: Deoxyuridine 5'-triphosphate nucleotidohydrolase, gene DUT (At3g46940), UniProt Q9STG6, EC 3.6.1.23
  dUTP + H2O = dUMP + diphosphate + H(+) [RHEA:10248]
  Cofactors: Mg(2+)
  Function: This enzyme is involved in nucleotide metabolism: it produces dUMP, the immediate precursor of thymidine nucleotides and it decreases the intracellular concentration of dUTP, preventing uracil incorporation into DNA.
